Candidate Homo sapiens genes, from OCR of the figure and alias matching: NR2C2, TGFBR2, SMAD3, PRKAG1, PRKAB2, PRKAA1, PRKAG3, TGFBR1, PRKAB1, PRKAG2, PRKAA2

Caption: Rescue of the aged fibroblast to myofibroblast differentiation by amplification of TGF-β signaling via the Tak1/AMPK/p38MAPK pathway. Stimulation of cardiac fibroblasts derived from young animals (Young) with TGF-β1 resulted in phosphorylation of Smad3 and increased expression of α-SMA (left panel). Cardiac fibroblasts derived from 30-month-old animals (Aged) demonstrated reduced expression of both TβRI and TβRII, which resulted in decreased signal transduction and diminished α-SMA expression (middle panel). AICAR/TGF-β1 synergistically activated Tak1, AMPK, and p38MAPK, resulting in up-regulation of α-SMA expression (right panel). Large and small font sizes indicate, respectively, up-regulation or reduction of expression.
Paper: Defective Myofibroblast Formation from Mesenchymal Stem Cells in the Aging Murine Heart. Katarzyna A. Cieslik, et al. Am J Pathol. 2011 Oct;179(4):1792-1806. PMC3181380, Figure 8
Pathway figure: Rescue of the aged fibroblast to myofibroblast differentiation by amplification of TGFB signaling via the Tak1/AMPK/p38MAPK pathway
